Bone morphogenesis enabled by wnt16 Drer
GO-CAM causal activity model. Organism: Danio rerio.
Gene products: wnt16

Activities:
1. activity of wnt16 [PMID 34206401]
   is causally upstream of or within bone morphogenesis [PMID 34206401]
2. activity of wnt16 [PMID 34206401]
   is causally upstream of or within regulation of bone mineralization [PMID 34206401]